MNXR114349: dTDP-3-N,N-dimethylamino-2,3,6-trideoxy-4-keto-D-glucose 5-epimerase

Reaction: dTDP-3-N,N-dimethylamino-4-oxo-2,3,6-trideoxy-L-allose (MNXM1100561) = dTDP-3-N,N-dimethylamino-2,3,6-trideoxy-4-keto-D-glucose (MNXM1100852)
Mass and charge balanced.
Compounds:
- dTDP-3-N,N-dimethylamino-4-oxo-2,3,6-trideoxy-L-allose (MNXM1100561; keggC:C21074), C18H29N3O13P2, charge 0, SMILES CC1=CN([C@H]2C[C@H](O)[C@@H](COP(=O)(O)OP(=O)(O)O[C@@H]3C[C@@H](N(C)C)C(=O)[C@H](C)O3)O2)C(=O)NC1=O
- dTDP-3-N,N-dimethylamino-2,3,6-trideoxy-4-keto-D-glucose (MNXM1100852; keggC:C21073), C18H29N3O13P2, charge 0, SMILES CC1=CN([C@H]2C[C@H](O)[C@@H](COP(=O)(O)OP(=O)(O)O[C@@H]3C[C@@H](N(C)C)C(=O)[C@@H](C)O3)O2)C(=O)NC1=O
EC numbers: 5.1.3; 5.1.3.-

The same reaction in each source database:
- KEGG R11046 (dTDP-3-N,N-dimethylamino-2,3,6-trideoxy-4-keto-D-glucose 5-epimerase): dTDP-3-N,N-dimethylamino-2,3,6-trideoxy-4-keto-D-glucose <=> dTDP-3-N,N-dimethylamino-4-oxo-2,3,6-trideoxy-L-allose
- MetaCyc RXN-13659: dTDP-3-N,N-dimethylamino-4-oxo-2,3,6-trideoxy-alpha-D-glucose => dTDP-3-N,N-dimethylamino-4-oxo-2,3,6-trideoxy-beta-L-glucose
- ModelSEED rxn44926: dTDP-3-N,N-dimethylamino-4-oxo-2,3,6-trideoxy-alpha-D-glucose = dTDP-3-N,N-dimethylamino-4-oxo-2,3,6-trideoxy-alpha-L-glucose
